EC 2.1.1.366: [histone H3]-N(6),N(6)-dimethyl-lysine(9) N-methyltransferase

Class: Transferases (EC 2.-.-.-) > Transferring one-carbon groups (EC 2.1.-.-) > Methyltransferases (EC 2.1.1.-)
Reaction catalysed:
- N(6),N(6)-dimethyl-L-lysyl(9)-[histone H3] + S-adenosyl-L-methionine = N(6),N(6),N(6)-trimethyl-L-lysyl(9)-[histone H3] + S-adenosyl-L-homocysteine + H(+)
Rhea reactions: N(6),N(6)-dimethyl-L-lysyl(9)-[histone H3] + S-adenosyl-L-methionine = N(6),N(6),N(6)-trimethyl-L-lysyl(9)-[histone H3] + S-adenosyl-L-homocysteine + H(+) (RHEA:60288)
Comments:
- The enzyme methylates only dimethylated lysine(9) of histone H3 (H3K9), forming the trimethylated form.
- This modification influences the binding of chromatin-associated proteins.
- In general, the methylation of H3K9 leads to transcriptional repression of the affected target genes.
- The enzyme is highly up-regulated in Huntington disease patients. cf. EC 2.1.1.355, EC 2.1.1.367, and EC 2.1.1.368.

Swiss-Prot proteins (14 in 8 organisms):
- Arabidopsis thaliana (Mouse-ear cress): SUVR4 (Q8W595)
- Caenorhabditis elegans: set-25 (G5EEU2), set-6 (O17679)
- Danio rerio (Zebrafish) (Brachydanio rerio): setdb2 (Q06ZW3), setdb1a (Q1L8U8), setdb1b (Q08BR4)
- Homo sapiens (Human): SETDB1 (Q15047), SETDB2 (Q96T68)
- Mus musculus (Mouse): Setdb1 (O88974), Setdb2 (Q8C267)
- Schizosaccharomyces pombe (strain 972 / ATCC 24843) (Fission yeast): clr4 (O60016)
- Xenopus laevis (African clawed frog): setdb1 (Q6INA9), setdb2 (Q6YI93)
- Xenopus tropicalis (Western clawed frog) (Silurana tropicalis): setdb2 (A4IGY9)
